Regulon: GlcC regulon
Species: Bordetella petrii DSM 12804
Database: RegPrecise 3
Biological process: Glycolate utilization
Effector: Glycolate
Regulator family: GntR/Others
Regulator locus tag: Bpet4865
Regulog: GlcC - Alcaligenaceae
Regulator type: Transcription factor
Size: 5 genes in 3 operons
Method: comparative genomics reconstruction; positions are relative to the first gene's start codon

Regulated operons:
Operon glcD1-glcE-glcF
  Site: GCTGGTAAGACCATG at -97 (score 4.6)
  glcD1 (Bpet2736): Glycolate dehydrogenase (EC 1.1.99.14), subunit GlcD
  glcE (Bpet2735): Glycolate dehydrogenase (EC 1.1.99.14), FAD-binding subunit GlcE
  glcF (Bpet2734): Glycolate dehydrogenase (EC 1.1.99.14), iron-sulfur subunit GlcF
Operon glcB
  Sites: ACTGGTATGACCAGA at -219 (score 5.1); ACTGGTATGACCAGG at -110 (score 5.4)
  glcB (Bpet4866): Malate synthase G (EC 2.3.3.9)
Operon glcC
  Sites: CCTGGTCATACCAGT at -133 (score 5.4); TCTGGTCATACCAGT at -24 (score 5.1)
  glcC (Bpet4865): Glycolate utilization operon transcriptional activator GlcC
